Pathway figure: Comparison of the Transcriptome Response within the Swine Tracheobronchial Lymphnode Following Infection with PRRSV, PCV-2 or IAV-S
Paper: Comparison of the Transcriptome Response within the Swine Tracheobronchial Lymphnode Following Infection with PRRSV, PCV-2 or IAV-S. Laura C. Miller, et al. Pathogens. 2020 Feb;9(2):99. PMC7168592, F4

Caption: Reactome of over-represented pathways effected by gene expression changes based on the PRRSV/IAV-S intersection from the Venn diagram ().The scale measures the collective effect of the expressed genes in that pathway with green corresponding to upregulated and red corresponding to downregulated pathways. This is based only on S.scrofa pathways.
